IGF2-mediated signaling via IGF1R receptor (Human)
GO-CAM causal activity model. Organism: Homo sapiens.

Steps, upstream to downstream:
1. growth factor activity, enabled by IGF2 [direct assay: PMID 11500939]
   input: IGF1R [PMID 32459985]
   occurs in: extracellular region [GO_REF:0000033]
   part of: insulin-like growth factor receptor signaling pathway [GO_REF:0000107]
   directly positively regulates (+) step 2 (IGF1R insulin-like growth factor receptor activity) [direct assay: PMID 11500939]

2. insulin-like growth factor receptor activity, enabled by IGF1R [direct assay: PMID 7679099]
   input: IRS1 [PMID 17827393]; IRS2 [PMID 17827393]
   occurs in: plasma membrane [PMID 7679099]
   part of: insulin-like growth factor receptor signaling pathway [PMID 7679099]
   directly positively regulates (+) step 4 (IRS1 signaling adaptor activity) [direct assay: PMID 7679099]; step 3 (IRS2 signaling adaptor activity) [direct assay: PMID 7679099]

3. signaling adaptor activity, enabled by IRS2 [direct assay: PMID 15316008]
   occurs in: cytoplasm [PMID 28320862]
   part of: insulin-like growth factor receptor signaling pathway [PMID 17827393]

4. signaling adaptor activity, enabled by IRS1 [direct assay: PMID 16878150, PMID 7493946]
   occurs in: cytoplasm [GO_REF:0000024]
   part of: insulin-like growth factor receptor signaling pathway [PMID 7541045]

Gene products: IGF1R, IGF2, IRS1, IRS2